Organism: Mus musculus
Source: NeuronChatDB

Ligand -> receptor pairs (+ joins subunits):
1. Glu (made or released through Gls+Slc17a6+Slc17a7+Slc17a8) -> Grin1
2. Glu (made or released through Gls+Slc17a6+Slc17a7+Slc17a8) -> Grin2a
3. Glu (made or released through Gls+Slc17a6+Slc17a7+Slc17a8) -> Grin2b
4. Glu (made or released through Gls+Slc17a6+Slc17a7+Slc17a8) -> Grin2c
5. Glu (made or released through Gls+Slc17a6+Slc17a7+Slc17a8) -> Grin2d
6. Glu (made or released through Gls+Slc17a6+Slc17a7+Slc17a8) -> Grin3a
7. Glu (made or released through Gls+Slc17a6+Slc17a7+Slc17a8) -> Grin3b
8. Glu (made or released through Gls+Slc17a6+Slc17a7+Slc17a8) -> Gria1
9. Glu (made or released through Gls+Slc17a6+Slc17a7+Slc17a8) -> Gria2
10. Glu (made or released through Gls+Slc17a6+Slc17a7+Slc17a8) -> Gria3
11. Glu (made or released through Gls+Slc17a6+Slc17a7+Slc17a8) -> Gria4
12. Glu (made or released through Gls+Slc17a6+Slc17a7+Slc17a8) -> Grik1
13. Glu (made or released through Gls+Slc17a6+Slc17a7+Slc17a8) -> Grik2
14. Glu (made or released through Gls+Slc17a6+Slc17a7+Slc17a8) -> Grik3
15. Glu (made or released through Gls+Slc17a6+Slc17a7+Slc17a8) -> Grik4
16. Glu (made or released through Gls+Slc17a6+Slc17a7+Slc17a8) -> Grik5
17. Glu (made or released through Gls+Slc17a6+Slc17a7+Slc17a8) -> Grm1
18. Glu (made or released through Gls+Slc17a6+Slc17a7+Slc17a8) -> Grm5
19. Glu (made or released through Gls+Slc17a6+Slc17a7+Slc17a8) -> Grm4
20. Glu (made or released through Gls+Slc17a6+Slc17a7+Slc17a8) -> Grm6
21. Glu (made or released through Gls+Slc17a6+Slc17a7+Slc17a8) -> Grm7
22. Glu (made or released through Gls+Slc17a6+Slc17a7+Slc17a8) -> Grm8
23. Glu (made or released through Gls+Slc17a6+Slc17a7+Slc17a8) -> Grm2
24. Glu (made or released through Gls+Slc17a6+Slc17a7+Slc17a8) -> Grm3
25. GABA (made or released through Gad1+Gad2+Slc32a1) -> Gabra1
26. GABA (made or released through Gad1+Gad2+Slc32a1) -> Gabra2
27. GABA (made or released through Gad1+Gad2+Slc32a1) -> Gabra3
28. GABA (made or released through Gad1+Gad2+Slc32a1) -> Gabra4
29. GABA (made or released through Gad1+Gad2+Slc32a1) -> Gabra5
30. GABA (made or released through Gad1+Gad2+Slc32a1) -> Gabra6
31. GABA (made or released through Gad1+Gad2+Slc32a1) -> Gabrb1
32. GABA (made or released through Gad1+Gad2+Slc32a1) -> Gabrb2
33. GABA (made or released through Gad1+Gad2+Slc32a1) -> Gabrb3
34. GABA (made or released through Gad1+Gad2+Slc32a1) -> Gabrg1
35. GABA (made or released through Gad1+Gad2+Slc32a1) -> Gabrg2
36. GABA (made or released through Gad1+Gad2+Slc32a1) -> Gabrg3
37. GABA (made or released through Gad1+Gad2+Slc32a1) -> Gabbr1
38. GABA (made or released through Gad1+Gad2+Slc32a1) -> Gabbr2
39. Ach (made or released through Chat+Slc18a3) -> Chrna1
40. Ach (made or released through Chat+Slc18a3) -> Chrna2
41. Ach (made or released through Chat+Slc18a3) -> Chrna3
42. Ach (made or released through Chat+Slc18a3) -> Chrna4
43. Ach (made or released through Chat+Slc18a3) -> Chrna5
44. Ach (made or released through Chat+Slc18a3) -> Chrna6
45. Ach (made or released through Chat+Slc18a3) -> Chrna7
46. Ach (made or released through Chat+Slc18a3) -> Chrna9
47. Ach (made or released through Chat+Slc18a3) -> Chrna10
48. Ach (made or released through Chat+Slc18a3) -> Chrnb1
49. Ach (made or released through Chat+Slc18a3) -> Chrnb2
50. Ach (made or released through Chat+Slc18a3) -> Chrnb3
51. Ach (made or released through Chat+Slc18a3) -> Chrnb4
52. Ach (made or released through Chat+Slc18a3) -> Chrnd
53. Ach (made or released through Chat+Slc18a3) -> Chrne
54. Ach (made or released through Chat+Slc18a3) -> Chrng
55. Ach (made or released through Chat+Slc18a3) -> Chrm1
56. Ach (made or released through Chat+Slc18a3) -> Chrm2
57. Ach (made or released through Chat+Slc18a3) -> Chrm3
58. Ach (made or released through Chat+Slc18a3) -> Chrm4
59. Ach (made or released through Chat+Slc18a3) -> Chrm5
60. Ach (made or released through Chat+Slc18a3) -> Ache
61. Gly (made or released through Shmt1+Shmt2+Slc32a1) -> Glra1
62. Gly (made or released through Shmt1+Shmt2+Slc32a1) -> Glra2
63. Gly (made or released through Shmt1+Shmt2+Slc32a1) -> Glra3
64. Gly (made or released through Shmt1+Shmt2+Slc32a1) -> Glra4
65. Gly (made or released through Shmt1+Shmt2+Slc32a1) -> Glrb
66. Gly (made or released through Shmt1+Shmt2+Slc32a1) -> Slc6a9
67. Gly (made or released through Shmt1+Shmt2+Slc32a1) -> Slc6a5
68. 5HT (made or released through Tph1+Tph2+Ddc+Slc18a1+Slc18a2) -> Htr1a
69. 5HT (made or released through Tph1+Tph2+Ddc+Slc18a1+Slc18a2) -> Htr1b
70. 5HT (made or released through Tph1+Tph2+Ddc+Slc18a1+Slc18a2) -> Htr1d
71. 5HT (made or released through Tph1+Tph2+Ddc+Slc18a1+Slc18a2) -> Htr1e
72. 5HT (made or released through Tph1+Tph2+Ddc+Slc18a1+Slc18a2) -> Htr1f
73. 5HT (made or released through Tph1+Tph2+Ddc+Slc18a1+Slc18a2) -> Htr2a
74. 5HT (made or released through Tph1+Tph2+Ddc+Slc18a1+Slc18a2) -> Htr2b
75. 5HT (made or released through Tph1+Tph2+Ddc+Slc18a1+Slc18a2) -> Htr2c
76. 5HT (made or released through Tph1+Tph2+Ddc+Slc18a1+Slc18a2) -> Htr3a
77. 5HT (made or released through Tph1+Tph2+Ddc+Slc18a1+Slc18a2) -> Htr3b
78. 5HT (made or released through Tph1+Tph2+Ddc+Slc18a1+Slc18a2) -> Htr4
79. 5HT (made or released through Tph1+Tph2+Ddc+Slc18a1+Slc18a2) -> Htr5a
80. 5HT (made or released through Tph1+Tph2+Ddc+Slc18a1+Slc18a2) -> Htr6
81. 5HT (made or released through Tph1+Tph2+Ddc+Slc18a1+Slc18a2) -> Htr7
82. 5HT (made or released through Tph1+Tph2+Ddc+Slc18a1+Slc18a2) -> Slc6a4
83. DA (made or released through Th+Ddc+Slc18a1+Slc18a2) -> Drd1
84. DA (made or released through Th+Ddc+Slc18a1+Slc18a2) -> Drd5
85. DA (made or released through Th+Ddc+Slc18a1+Slc18a2) -> Drd2
86. DA (made or released through Th+Ddc+Slc18a1+Slc18a2) -> Drd3
87. DA (made or released through Th+Ddc+Slc18a1+Slc18a2) -> Drd4
88. DA (made or released through Th+Ddc+Slc18a1+Slc18a2) -> Slc6a3
89. DA (made or released through Th+Ddc+Slc18a1+Slc18a2) -> Comt
90. Epi (made or released through Th+Ddc+Dbh+Pnmt+Slc18a1+Slc18a2) -> Adra1a
91. Epi (made or released through Th+Ddc+Dbh+Pnmt+Slc18a1+Slc18a2) -> Adra1b
92. Epi (made or released through Th+Ddc+Dbh+Pnmt+Slc18a1+Slc18a2) -> Adra1d
93. Epi (made or released through Th+Ddc+Dbh+Pnmt+Slc18a1+Slc18a2) -> Adra2a
94. Epi (made or released through Th+Ddc+Dbh+Pnmt+Slc18a1+Slc18a2) -> Adra2b
95. Epi (made or released through Th+Ddc+Dbh+Pnmt+Slc18a1+Slc18a2) -> Adra2c
96. Epi (made or released through Th+Ddc+Dbh+Pnmt+Slc18a1+Slc18a2) -> Adrb1
97. Epi (made or released through Th+Ddc+Dbh+Pnmt+Slc18a1+Slc18a2) -> Adrb2
98. Epi (made or released through Th+Ddc+Dbh+Pnmt+Slc18a1+Slc18a2) -> Adrb3
99. NE (made or released through Th+Ddc+Dbh+Slc18a1+Slc18a2) -> Adra1a
100. NE (made or released through Th+Ddc+Dbh+Slc18a1+Slc18a2) -> Adra1b
101. NE (made or released through Th+Ddc+Dbh+Slc18a1+Slc18a2) -> Adra1d
102. NE (made or released through Th+Ddc+Dbh+Slc18a1+Slc18a2) -> Adra2a
103. NE (made or released through Th+Ddc+Dbh+Slc18a1+Slc18a2) -> Adra2b
104. NE (made or released through Th+Ddc+Dbh+Slc18a1+Slc18a2) -> Adra2c
105. NE (made or released through Th+Ddc+Dbh+Slc18a1+Slc18a2) -> Adrb1
106. NE (made or released through Th+Ddc+Dbh+Slc18a1+Slc18a2) -> Adrb2
107. NE (made or released through Th+Ddc+Dbh+Slc18a1+Slc18a2) -> Adrb3
108. NE (made or released through Th+Ddc+Dbh+Slc18a1+Slc18a2) -> Slc6a2
109. NE (made or released through Th+Ddc+Dbh+Slc18a1+Slc18a2) -> Comt

Ligand-side genes: Chat (Choline O-acetyltransferase); Dbh (Dopamine beta-hydroxylase); Ddc (Aromatic-L-amino-acid decarboxylase); Gad1 (Glutamate decarboxylase 1); Gad2 (Glutamate decarboxylase 2); Gls (Glutaminase kidney isoform, mitochondrial); Pnmt (Phenylethanolamine N-methyltransferase); Shmt1 (Serine hydroxymethyltransferase, cytosolic); Shmt2 (Serine hydroxymethyltransferase, mitochondrial); Slc17a6 (Vesicular glutamate transporter 2); Slc17a7 (Vesicular glutamate transporter 1); Slc17a8 (Vesicular glutamate transporter 3); Slc18a1 (Chromaffin granule amine transporter); Slc18a2 (Synaptic vesicular amine transporter); Slc18a3 (Vesicular acetylcholine transporter); Slc32a1 (Vesicular inhibitory amino acid transporter); Th (Tyrosine 3-monooxygenase); Tph1 (Tryptophan 5-hydroxylase 1); Tph2 (Tryptophan 5-hydroxylase 2)
Receptor genes: Ache (Acetylcholinesterase); Adra1a (Alpha-1A adrenergic receptor); Adra1b (Alpha-1B adrenergic receptor); Adra1d (Alpha-1D adrenergic receptor); Adra2a (Alpha-2A adrenergic receptor); Adra2b (Alpha-2B adrenergic receptor); Adra2c (Alpha-2C adrenergic receptor); Adrb1 (Beta-1 adrenergic receptor); Adrb2 (Beta-2 adrenergic receptor); Adrb3 (Beta-3 adrenergic receptor); Chrm1 (Muscarinic acetylcholine receptor M1); Chrm2 (Muscarinic acetylcholine receptor M2); Chrm3 (Muscarinic acetylcholine receptor M3); Chrm4 (Muscarinic acetylcholine receptor M4); Chrm5 (Muscarinic acetylcholine receptor M5); Chrna1 (Acetylcholine receptor subunit alpha); Chrna10; Chrna2 (Neuronal acetylcholine receptor subunit alpha-2); Chrna3 (Neuronal acetylcholine receptor subunit alpha-3); Chrna4 (Neuronal acetylcholine receptor subunit alpha-4); Chrna5 (Neuronal acetylcholine receptor subunit alpha-5); Chrna6 (Neuronal acetylcholine receptor subunit alpha-6); Chrna7 (Neuronal acetylcholine receptor subunit alpha-7); Chrna9; Chrnb1 (Acetylcholine receptor subunit beta); Chrnb2 (Neuronal acetylcholine receptor subunit beta-2); Chrnb3 (Neuronal acetylcholine receptor subunit beta-3); Chrnb4 (Neuronal acetylcholine receptor subunit beta-4); Chrnd (Acetylcholine receptor subunit delta); Chrne (Acetylcholine receptor subunit epsilon); Chrng (Acetylcholine receptor subunit gamma); Comt (Catechol O-methyltransferase); Drd1 (Dopamine receptor D1); Drd2 (Dopamine receptor D2); Drd3 (Dopamine receptor D3); Drd4 (Dopamine receptor D4); Drd5 (Dopamine receptor D5); Gabbr1 (Gamma-aminobutyric acid type B receptor subunit 1); Gabbr2 (Gamma-aminobutyric acid type B receptor subunit 2); Gabra1 (Gamma-aminobutyric acid receptor subunit alpha-1); Gabra2 (Gamma-aminobutyric acid receptor subunit alpha-2); Gabra3 (Gamma-aminobutyric acid receptor subunit alpha-3); Gabra4 (Gamma-aminobutyric acid receptor subunit alpha-4); Gabra5 (Gamma-aminobutyric acid receptor subunit alpha-5); Gabra6 (Gamma-aminobutyric acid receptor subunit alpha-6); Gabrb1 (Gamma-aminobutyric acid receptor subunit beta-1); Gabrb2 (Gamma-aminobutyric acid receptor subunit beta-2); Gabrb3 (Gamma-aminobutyric acid receptor subunit beta-3); Gabrg1 (Gamma-aminobutyric acid receptor subunit gamma-1); Gabrg2 (Gamma-aminobutyric acid receptor subunit gamma-2); Gabrg3 (Gamma-aminobutyric acid receptor subunit gamma-3); Glra1 (Glycine receptor subunit alpha-1); Glra2 (Glycine receptor subunit alpha-2); Glra3 (Glycine receptor subunit alpha-3); Glra4 (Glycine receptor subunit alpha-4); Glrb (Glycine receptor subunit beta); Gria1 (Glutamate receptor 1); Gria2 (Glutamate receptor 2); Gria3 (Glutamate receptor 3); Gria4 (Glutamate receptor 4); Grik1 (Glutamate receptor ionotropic, kainate 1); Grik2 (Glutamate receptor ionotropic, kainate 2); Grik3 (Glutamate receptor ionotropic, kainate 3); Grik4 (Glutamate receptor ionotropic, kainate 4); Grik5 (Glutamate receptor ionotropic, kainate 5); Grin1 (Glutamate receptor ionotropic, NMDA 1); Grin2a (Glutamate receptor ionotropic, NMDA 2A); Grin2b (Glutamate receptor ionotropic, NMDA 2B); Grin2c (Glutamate receptor ionotropic, NMDA 2C); Grin2d (Glutamate receptor ionotropic, NMDA 2D); Grin3a (Glutamate receptor ionotropic, NMDA 3A); Grin3b (Glutamate receptor ionotropic, NMDA 3B); Grm1 (Metabotropic glutamate receptor 1); Grm2 (Metabotropic glutamate receptor 2); Grm3 (Metabotropic glutamate receptor 3); Grm4 (Metabotropic glutamate receptor 4); Grm5 (Metabotropic glutamate receptor 5); Grm6 (Metabotropic glutamate receptor 6); Grm7 (Metabotropic glutamate receptor 7); Grm8 (Metabotropic glutamate receptor 8); Htr1a (5-hydroxytryptamine receptor 1A); Htr1b (5-hydroxytryptamine receptor 1B); Htr1d (5-hydroxytryptamine receptor 1D); Htr1e; Htr1f (5-hydroxytryptamine receptor 1F); Htr2a (5-hydroxytryptamine receptor 2A); Htr2b (5-hydroxytryptamine receptor 2B); Htr2c (5-hydroxytryptamine receptor 2C); Htr3a (5-hydroxytryptamine receptor 3A); Htr3b (5-hydroxytryptamine receptor 3B); Htr4 (5-hydroxytryptamine receptor 4); Htr5a (5-hydroxytryptamine receptor 5A); Htr6 (5-hydroxytryptamine receptor 6); Htr7 (5-hydroxytryptamine receptor 7); Slc6a2 (Sodium-dependent noradrenaline transporter); Slc6a3 (Sodium-dependent dopamine transporter); Slc6a4 (Sodium-dependent serotonin transporter); Slc6a5 (Sodium- and chloride-dependent glycine transporter 2); Slc6a9 (Sodium- and chloride-dependent glycine transporter 1)

Signalling family: Neurotransmitter